L-tyrosine biosynthesis IV

Source: MetaCyc pathway diagram

Processes:
1. (6R)-L-erythro-5,6,7,8-tetrahydrobiopterin + O2 + phe => tyr + (6R)-4a-hydroxy-tetrahydrobiopterin
   catalysed by: PhhA; phenylalanine hydroxylase (needs or is activated by phe, (6R)-tetrahydrobiopterin)

Identifier: PWY-6134
